# Ethanol
Organism: Mus musculus

Receptors in cell-cell communication lists:
1. Chrna5 (Neuronal acetylcholine receptor subunit alpha-5): listed by MEBOCOST; metabolite transporter; PMID 29944862